A drug

[Properties]
  Formula: C24H30ClN7O2S. (C4H6O6)2
  Exact mass: 815.2199
  Mol weight: 816.23

[Efficacy]
  Antineoplastic, Receptor tyrosine kinase inhibitor

[Targets]
  AXL

[Class]
  Antineoplastic
  DG01918  Tyrosine kinase inhibitor
  DG01917  Receptor tyrosine kinase inhibitor

The drug described above: Dubermatinib tartrate (USAN)
KEGG drug D11733

[Classification]
  Drug groups > Antineoplastic > DG01918  Tyrosine kinase inhibitor > DG01917  Receptor tyrosine kinase inhibitor > DG03093  Dubermatinib
  Target-based classification of drugs > Protein kinases > Receptor tyrosine kinases (RTK) > AXL family > AXL

[Comment]
  Chemical structure group: DG03093

[Cross-references]
  CAS: 2305089-34-1
  PubChem: 405226599
